LIP5 (SGD:S000005722)
Organism: Saccharomyces cerevisiae S288C
Type: Gene Ontology causal activity model

Annotated activities:
- LIP5 has lipoate synthase activity [sequence alignment: PMID 8349643]
- LIP5 acts in protein lipoylation [mutant phenotype: PMID 19570983]
Other statements:
- LIP5 (located in mitochondrion) [high throughput direct assay: PMID 24769239]